Jak3: innate immunity interactions
Curated in InnateDB. Organism: Mus musculus.

- Jak3 phosphorylates Il13ra1 (phosphorylation reaction; Il13ra1 as enzyme target, Jak3 as enzyme). protein kinase assay, PMID 10409622